Eukaryotic RPC7 RNA polymerase subunit
Organism: Homo sapiens
Source: UniProt family, family

Members (2):
- POLR3G, POLR3GL